# KNCN
Organism: Homo sapiens
Identifier: A6PVL3
Protein name: Kinocilin

Regulation collected from pathway and interaction resources:
1. AR (Androgen receptor) regulates transcription of KNCN [HTRIdb; PMID 20610535]

Intercellular roles and location: intracellular, transmembrane